Relations of Homo sapiens DCST2 in Comparative Toxicogenomics Database, through Pathway Commons
Pathway Commons computed the links between genes from records about chemicals. Many just mean that two genes share a chemical or a treatment in the cited papers.

DCST2 is affected by CGP 52608 [PMID 28238834]; aflatoxin B1 [PMID 27153756, 30157460]; amiodarone [PMID 19774075]; propanal [PMID 26079696]; sunitinib [PMID 31533062]; valproic acid [PMID 29154799].
DCST2 is in a complex with RORA.